Terpenoid biosynthesis in Mentha piperita (Peppermint) (Mentha aquatica x Mentha spicata)

Class: Secondary metabolite biosynthesis

Member: Beta-farnesene synthase, UniProt O48935, EC 4.2.3.47
  (2E,6E)-farnesyl diphosphate = (E)-beta-farnesene + diphosphate [RHEA:27425] PMID:16083926, PMID:9371761
  Cofactors: Mg(2+), Mn(2+)
  Location: Cytoplasm
  Function: Involved in the production of (E)-beta-farnesene, an aphid alarm pheromone. Can use both farnesyl diphosphate and geranyl diphosphate as substrate, but not geranylgeranyl diphosphate. Produces mainly (E)-beta-farnesene, but also smaller amounts of (Z)-beta-farnesene and gamma-cadinene when used with farnesyl diphosphate as substrate. In the presence of geranyl diphosphate, produces limonene, terpinolene and the acyclic monoterpene myrcene along with minor amounts of gamma-terpinene, (Z)-ocimene, (E)-ocimene and sabinene.
Member: Cis-muuroladiene synthase, UniProt Q5W283, EC 4.2.3.67
  (2E,6E)-farnesyl diphosphate = cis-muurola-3,5-diene + diphosphate [RHEA:29487] PMID:16083926
  (2E,6E)-farnesyl diphosphate = cis-muurola-4(14),5-diene + diphosphate [RHEA:29491] PMID:16083926
  Cofactors: Mg(2+)
  Location: Cytoplasm
Member: (+)-pulegone reductase, UniProt Q6WAU0, EC 1.3.1.81
  (2R,5R)-isomenthone + NADP(+) = (R)-pulegone + NADPH + H(+) [RHEA:25645] PMID:13679086
  (1R,4S)-menthone + NADP(+) = (R)-pulegone + NADPH + H(+) [RHEA:25641] PMID:13679086
  Regulation: Not inhibited by (+)-menthofuran.
  Location: Cytoplasm
  Function: Monoterpene synthase that catalyzes the specific reduction of the 4,8-double bond of (+)-pulegone to produce both (-)-menthone and (+)-isomenthone in a 70:30 ratio. Unable to utilize either (-)-isopiperitenone or (+)-cis-isopulegone, or to catalyze the reverse reaction with (-)-menthone or (+)-isomenthone. Has an absolute requirement for NADPH.
Member: (-)-isopiperitenone reductase, UniProt Q6WAU1, EC 1.3.1.82
  (2R,5R)-isopulegone + NADP(+) = (6R)-isopiperitenone + NADPH + H(+) [RHEA:25649] PMID:13679086
  Location: Cytoplasm
  Function: Monoterpene synthase that catalyzes the specific reduction of the 1(2)-double bond of (-)-isopiperitenone to produce (+)-cis-isopulegone. Does not catalyze the reverse reaction. Unable to reduce (+)-pulegone, (+)-cis-isopulegone, (-)-menthone or the 1,2-double bond of (-)-carvone. Able to utilize NADH with 20% the efficiency of NADPH.
Member: (+)-menthofuran synthase, UniProt Q947B7, EC 1.14.14.143
  (R)-pulegone + reduced [NADPH--hemoprotein reductase] + O2 = (R)-menthofuran + oxidized [NADPH--hemoprotein reductase] + 2 H2O + H(+) [RHEA:25658] PMID:11396930
  Cofactors: heme
  Location: Membrane; Single-pass type II membrane protein
